RHEA:72287: 2,2-dimethylsuccinate(out) + 3 Na(+)(out) = 2,2-dimethylsuccinate(in) + 3 Na(+)(in)

Left side:
- 2,2-dimethylsuccinate [2,2-dimethylsuccinate(2−)] (outside): CHEBI:191383; formula C6H8O4, charge -2; SMILES CC(C)(CC(=O)[O-])C(=O)[O-]
- 3 x Na(+) [sodium(1+)] (outside): CHEBI:29101; formula Na, charge 1; SMILES [Na+]
Right side:
- 2,2-dimethylsuccinate [2,2-dimethylsuccinate(2−)] (inside): CHEBI:191383; formula C6H8O4, charge -2; SMILES CC(C)(CC(=O)[O-])C(=O)[O-]
- 3 x Na(+) [sodium(1+)] (inside): CHEBI:29101; formula Na, charge 1; SMILES [Na+]
Reaction SMILES (left to right): CC(C)(CC(=O)[O-])C(=O)[O-].[Na+].[Na+].[Na+]>>CC(C)(CC(=O)[O-])C(=O)[O-].[Na+].[Na+].[Na+]
Status: approved, transport across a membrane, chemically balanced.

Enzymes curated in Swiss-Prot (3 proteins, 3 organisms):
- Homo sapiens (Human): SLC13A3, Na(+)/dicarboxylate cotransporter 3 (Q8WWT9; experimental; PMID:15561973)
- Mus musculus (Mouse): Slc13a3, Na(+)/dicarboxylate cotransporter 3 (Q91Y63; experimental; PMID:11287335)
- Rattus norvegicus (Rat): Slc13a3, Na(+)/dicarboxylate cotransporter 3 (Q9Z0Z5; by similarity)

Literature: PMID:11287335, PMID:15561973
